Regulator: ADX-47273
Type: chemical
Organism: Homo sapiens
Identifier: CID:11383075

Targets:
- ADX-47273 (chemical) up-regulates GRM5 by chemical activation. Other
- ADX-47273 (chemical) up-regulates MGluR (protein family) by chemical activation. Other